Resveratrol (part 11 of 38)
Homo sapiens, Comparative Toxicogenomics Database, MeSH D000077185

- Cycloheximide inhibits the reaction [Resveratrol results in increased expression of EGR1 mRNA] (PMID 12690110)
- EGR1 protein affects the susceptibility to Resveratrol (PMID 12690110)
- ELK1 protein affects the reaction [Resveratrol results in increased expression of EGR1 protein] (PMID 25645941)
- Resveratrol results in increased expression of and results in increased activity of EGR1 protein (PMID 25645941)
- SB 203580 promotes the reaction [Resveratrol results in increased expression of EGR1 mRNA] (PMID 12482581)
- [Coumestrol co-treated with Resveratrol] results in increased expression of EGR3 mRNA (PMID 19167446)
- [Plant Extracts co-treated with Resveratrol] results in decreased expression of EGR4 mRNA (PMID 23557933)
- [Plant Extracts co-treated with Resveratrol] results in increased expression of EHBP1 mRNA (PMID 23557933)
- [Plant Extracts co-treated with Resveratrol] results in decreased expression of EHBP1L1 mRNA (PMID 23557933)
- [Plant Extracts co-treated with Resveratrol] results in decreased expression of EHD2 mRNA (PMID 23557933)
- [Plant Extracts co-treated with Resveratrol] results in increased expression of EID1 mRNA (PMID 23557933)
- [Plant Extracts co-treated with Resveratrol] results in increased expression of EIF1AX mRNA (PMID 23557933)
- [Plant Extracts co-treated with Resveratrol] results in increased expression of EIF2A mRNA (PMID 23557933)
- [Plant Extracts co-treated with Resveratrol] results in increased expression of EIF2AK2 mRNA (PMID 23557933)
- [Plant Extracts co-treated with Resveratrol] results in increased expression of EIF2AK3 mRNA (PMID 23557933)
- Resveratrol inhibits the reaction [Ethanol results in increased expression of EIF2AK3 protein modified form] (PMID 24224909)
- [Plant Extracts co-treated with Resveratrol] results in increased expression of EIF2AK4 mRNA (PMID 23557933)
- [Plant Extracts co-treated with Resveratrol] results in increased expression of EIF2B1 mRNA (PMID 23557933)
- [Plant Extracts co-treated with Resveratrol] results in increased expression of EIF2B3 mRNA (PMID 23557933)
- [Plant Extracts co-treated with Resveratrol] results in increased expression of EIF2B5 mRNA (PMID 23557933)
- [Plant Extracts co-treated with Resveratrol] results in increased expression of EIF2S1 mRNA (PMID 23557933)
- Resveratrol inhibits the reaction [Ethanol results in increased expression of EIF2S1 protein modified form] (PMID 24224909)
- [Plant Extracts co-treated with Resveratrol] results in increased expression of EIF2S2 mRNA (PMID 23557933)
- [Plant Extracts co-treated with Resveratrol] results in increased expression of EIF2S3 mRNA (PMID 23557933)
- [Plant Extracts co-treated with Resveratrol] results in increased expression of EIF3J mRNA (PMID 23557933)
- [Plant Extracts co-treated with Resveratrol] results in increased expression of EIF3K mRNA (PMID 23557933)
- [Plant Extracts co-treated with Resveratrol] results in increased expression of EIF4A2 mRNA (PMID 23557933)
- [Resveratrol co-treated with Sirolimus] results in decreased phosphorylation of EIF4B protein (PMID 24304514)
- Resveratrol inhibits the reaction [IGF1 protein results in increased phosphorylation of EIF4E protein] (PMID 15297429)
- Niacinamide inhibits the reaction [Resveratrol results in decreased phosphorylation of EIF4EBP1 protein] (PMID 19928762)
- Resveratrol inhibits the reaction [IGF1 protein results in increased phosphorylation of EIF4EBP1 protein] (PMID 15297429)
- Resveratrol results in decreased phosphorylation of and results in increased expression of EIF4EBP1 protein (PMID 23363784)
- [Resveratrol results in increased activity of SIRT1 protein] which results in decreased phosphorylation of EIF4EBP1 protein (PMID 20169165)
- [Plant Extracts co-treated with Resveratrol] results in increased expression of ELAC1 mRNA (PMID 23557933)
- [Plant Extracts co-treated with Resveratrol] results in increased expression of ELAC2 mRNA (PMID 23557933)
- [Coumestrol co-treated with Resveratrol] results in decreased expression of ELAPOR1 mRNA (PMID 19167446)
- ELAVL1 mutant form inhibits the reaction [Resveratrol results in increased expression of MAT2B protein] (PMID 23814050)
- ELAVL1 mutant form inhibits the reaction [Resveratrol results in increased expression of SIRT1 protein] (PMID 23814050)
- MAT2B mutant form inhibits the reaction [Resveratrol results in increased expression of ELAVL1 protein] (PMID 23814050)
- Resveratrol promotes the reaction [ELAVL1 protein binds to MAT2B mRNA] (PMID 23814050)
- Resveratrol promotes the reaction [MAT2B protein binds to ELAVL1 protein] (PMID 23814050)
- Resveratrol results in increased expression of and results in increased stability of ELAVL1 protein (PMID 23814050)
- SIRT1 mutant form inhibits the reaction [Resveratrol results in increased expression of ELAVL1 protein] (PMID 23814050)
- [Plant Extracts co-treated with Resveratrol] results in increased expression of ELF2 mRNA (PMID 23557933)
- [Plant Extracts co-treated with Resveratrol] results in decreased expression of ELF3 mRNA (PMID 23557933)
- Resveratrol inhibits the reaction [Oxygen deficiency results in increased expression of ELK1 mRNA] (PMID 23452621)
- [Plant Extracts co-treated with Resveratrol] results in increased expression of ELMOD2 mRNA (PMID 23557933)
- [Plant Extracts co-treated with Resveratrol] results in decreased expression of ELOA3BP mRNA (PMID 23557933)
- [Plant Extracts co-treated with Resveratrol] results in decreased expression of ELOA3P mRNA (PMID 23557933)
- [Plant Extracts co-treated with Resveratrol] results in increased expression of ELOC mRNA (PMID 23557933)
- [Coumestrol co-treated with Resveratrol] results in increased expression of ELOVL2 mRNA (PMID 19167446)
- [Coumestrol co-treated with Resveratrol] results in increased expression of ELOVL5 mRNA (PMID 19167446)
- [Coumestrol co-treated with Resveratrol] results in increased expression of ELOVL6 mRNA (PMID 19167446)
- [Plant Extracts co-treated with Resveratrol] results in increased expression of ELOVL6 mRNA (PMID 23557933)
- [Coumestrol co-treated with Resveratrol] results in increased expression of ELOVL7 mRNA (PMID 19167446)
- [Plant Extracts co-treated with Resveratrol] results in increased expression of ELP1 mRNA (PMID 23557933)
- [Plant Extracts co-treated with Resveratrol] results in increased expression of ELP2 mRNA (PMID 23557933)
- [Plant Extracts co-treated with Resveratrol] results in increased expression of ELP4 mRNA (PMID 23557933)
- [Coumestrol co-treated with Resveratrol] results in increased expression of ELP5 mRNA (PMID 19167446)
- [Plant Extracts co-treated with Resveratrol] results in increased expression of EMC1 mRNA (PMID 23557933)
- [Plant Extracts co-treated with Resveratrol] results in increased expression of EMC4 mRNA (PMID 23557933)
- [Coumestrol co-treated with Resveratrol] results in increased expression of EMC9 mRNA (PMID 19167446)
- [Plant Extracts co-treated with Resveratrol] results in decreased expression of EMD mRNA (PMID 23557933)
- [Plant Extracts co-treated with Resveratrol] results in decreased expression of EME2 mRNA (PMID 23557933)
- [Plant Extracts co-treated with Resveratrol] results in increased expression of EMG1 mRNA (PMID 23557933)
- [Plant Extracts co-treated with Resveratrol] results in increased expression of EMILIN2 mRNA (PMID 23557933)
- [Plant Extracts co-treated with Resveratrol] results in decreased expression of EMX2 mRNA (PMID 23557933)
- [Plant Extracts co-treated with Resveratrol] results in decreased expression of EN1 mRNA (PMID 23557933)
- [Plant Extracts co-treated with Resveratrol] results in decreased expression of EN2 mRNA (PMID 23557933)
- [Plant Extracts co-treated with Resveratrol] results in decreased expression of ENAH mRNA (PMID 23557933)
- [Coumestrol co-treated with Resveratrol] results in decreased expression of ENC1 mRNA (PMID 19167446)
- [Lipopolysaccharides co-treated with Resveratrol] results in decreased expression of ENC1 mRNA (PMID 26667767)
- [Coumestrol co-treated with Resveratrol] results in increased expression of ENDOD1 mRNA (PMID 19167446)
- PD 150606 inhibits the reaction [Resveratrol affects the localization of ENDOG protein] (PMID 20484155)
- [Plant Extracts co-treated with Resveratrol] results in increased expression of ENOSF1 mRNA (PMID 23557933)
- [Plant Extracts co-treated with Resveratrol] results in decreased expression of ENTPD3 mRNA (PMID 23557933)
- [Plant Extracts co-treated with Resveratrol] results in increased expression of ENTPD5 mRNA (PMID 23557933)
- [Plant Extracts co-treated with Resveratrol] results in decreased expression of ENTPD8 mRNA (PMID 23557933)
- [Plant Extracts co-treated with Resveratrol] results in decreased expression of ENTREP2 mRNA (PMID 23557933)
- [Plant Extracts co-treated with Resveratrol] results in decreased expression of ENTREP3 mRNA (PMID 23557933)
- [Plant Extracts co-treated with Resveratrol] results in increased expression of EOGT mRNA (PMID 23557933)
- [Plant Extracts co-treated with Resveratrol] results in increased expression of EOLA1 mRNA (PMID 23557933)
- [Plant Extracts co-treated with Resveratrol] results in increased expression of EOLA2 mRNA (PMID 23557933)
- 2-(2-amino-3-methoxyphenyl)-4H-1-benzopyran-4-one inhibits the reaction [Resveratrol promotes the reaction [PTGS2 protein binds to EP300 protein]] (PMID 16928824)
- EP300 protein inhibits the reaction [Resveratrol results in decreased expression of ZBTB7A mRNA] (PMID 25875864)
- Resveratrol inhibits the reaction [EP300 protein binds to ZBTB7A promoter] (PMID 25875864)
- Resveratrol inhibits the reaction [TGFB2 protein results in increased expression of EP300 protein] (PMID 25707573)
- Resveratrol inhibits the reaction [TNF protein promotes the reaction [EP300 protein binds to IL6 promoter]] (PMID 24771768)
- Resveratrol inhibits the reaction [TNF protein results in increased expression of EP300 mRNA] (PMID 33515544)
- Resveratrol inhibits the reaction [TNF protein results in increased expression of EP300 protein] (PMID 33515544)
- Resveratrol promotes the reaction [PTGS2 protein binds to EP300 protein] (PMID 16928824)
- Resveratrol promotes the reaction [SIRT1 protein binds to and results in decreased activity of EP300 protein] (PMID 19047049)
- [Resveratrol results in increased activity of SIRT1 protein] promotes the reaction [SIRT1 protein binds to and results in decreased activity of EP300 protein] (PMID 19047049)
- [[Resveratrol results in increased activity of SIRT1 protein] promotes the reaction [SIRT1 protein binds to and results in decreased activity of EP300 protein]] which results in decreased acetylation of and results in decreased activity of RELA protein (PMID 19047049)
- [Plant Extracts co-treated with Resveratrol] results in decreased expression of EPB41L1 mRNA (PMID 23557933)
- [Plant Extracts co-treated with Resveratrol] results in increased expression of EPB41L2 mRNA (PMID 23557933)
- [Plant Extracts co-treated with Resveratrol] results in increased expression of EPB41L3 mRNA (PMID 23557933)
- [Plant Extracts co-treated with Resveratrol] results in increased expression of EPB41L4A-AS1 mRNA (PMID 23557933)
- [Coumestrol co-treated with Resveratrol] results in decreased expression of EPB41L5 mRNA (PMID 19167446)
- [Plant Extracts co-treated with Resveratrol] results in increased expression of EPC1 mRNA (PMID 23557933)
- Resveratrol promotes the reaction [Benzo(a)pyrene results in increased activity of EPHX1 protein] (PMID 16484233)
- [Lipopolysaccharides co-treated with Resveratrol] results in increased expression of EPHX2 mRNA (PMID 26667767)
- [Plant Extracts co-treated with Resveratrol] results in increased expression of EPM2AIP1 mRNA (PMID 23557933)
- [Plant Extracts co-treated with Resveratrol] results in decreased expression of EPN2 mRNA (PMID 23557933)
- [Plant Extracts co-treated with Resveratrol] results in decreased expression of EPN3 mRNA (PMID 23557933)
- Resveratrol analog inhibits the reaction [[Cytochalasin B co-treated with IL5 protein] results in increased secretion of EPO protein] (PMID 18776917)
- [Plant Extracts co-treated with Resveratrol] results in decreased expression of EPOR mRNA (PMID 23557933)
- [Plant Extracts co-treated with Resveratrol] results in decreased expression of EPPIN mRNA (PMID 23557933)
- [Plant Extracts co-treated with Resveratrol] results in increased expression of EPRS1 mRNA (PMID 23557933)
- [Plant Extracts co-treated with Resveratrol] results in decreased expression of EPS8L2 mRNA (PMID 23557933)
- [Coumestrol co-treated with Resveratrol] results in decreased expression of ERBB2 mRNA (PMID 19167446)
- Estradiol promotes the reaction [Resveratrol results in increased expression of ERBB2 protein] (PMID 16488535)
- [Coumestrol co-treated with Resveratrol] results in decreased expression of ERBB4 mRNA (PMID 19167446)
- 4-(4-fluorophenyl)-2-(4-hydroxyphenyl)-5-(4-pyridyl)imidazole inhibits the reaction [Resveratrol results in increased expression of ERCC1 mRNA] (PMID 23912706)
- 4-(4-fluorophenyl)-2-(4-hydroxyphenyl)-5-(4-pyridyl)imidazole inhibits the reaction [Resveratrol results in increased expression of ERCC1 protein] (PMID 23912706)
- ERCC1 protein affects the susceptibility to Resveratrol (PMID 23912706)
- Pemetrexed inhibits the reaction [Resveratrol results in increased stability of and results in increased expression of ERCC1 mRNA] (PMID 23912706)
- Pemetrexed inhibits the reaction [Resveratrol results in increased stability of and results in increased expression of ERCC1 protein] (PMID 23912706)
- Resveratrol results in increased stability of and results in increased expression of ERCC1 mRNA (PMID 23912706)
- Resveratrol results in increased stability of and results in increased expression of ERCC1 protein (PMID 23912706)
- [Plant Extracts co-treated with Resveratrol] results in increased expression of ERCC3 mRNA (PMID 23557933)
- [Plant Extracts co-treated with Resveratrol] results in increased expression of ERCC4 mRNA (PMID 23557933)
- [Plant Extracts co-treated with Resveratrol] results in increased expression of ERCC5 mRNA (PMID 23557933)
- [Coumestrol co-treated with Resveratrol] results in increased expression of ERCC6L mRNA (PMID 19167446)
- [Plant Extracts co-treated with Resveratrol] results in increased expression of ERCC6L2 mRNA (PMID 23557933)
- [Plant Extracts co-treated with Resveratrol] results in increased expression of ERCC8 mRNA (PMID 23557933)
- [Plant Extracts co-treated with Resveratrol] results in increased expression of ERICH1 mRNA (PMID 23557933)
- [Plant Extracts co-treated with Resveratrol] results in increased expression of ERMARD mRNA (PMID 23557933)
- Resveratrol inhibits the reaction [Ethanol results in increased expression of ERN1 protein modified form] (PMID 24224909)
- [Plant Extracts co-treated with Resveratrol] results in increased expression of ERO1A mRNA (PMID 23557933)
- [Plant Extracts co-treated with Resveratrol] results in increased expression of ERO1B mRNA (PMID 23557933)
- [Coumestrol co-treated with Resveratrol] results in decreased expression of ERRFI1 mRNA (PMID 19167446)
- [Plant Extracts co-treated with Resveratrol] results in decreased expression of ERVFRD-1 mRNA (PMID 23557933)
- [Plant Extracts co-treated with Resveratrol] results in decreased expression of ERVMER34-1 mRNA (PMID 23557933)
- [Plant Extracts co-treated with Resveratrol] results in decreased expression of ERVW-1 mRNA (PMID 23557933)
- [Plant Extracts co-treated with Resveratrol] results in increased expression of ESCO1 mRNA (PMID 23557933)
- [Plant Extracts co-treated with Resveratrol] results in increased expression of ESF1 mRNA (PMID 23557933)
- [Coumestrol co-treated with Resveratrol] results in increased expression of ESPL1 mRNA (PMID 19167446)
- [Plant Extracts co-treated with Resveratrol] results in decreased expression of ESPL1 mRNA (PMID 23557933)
- [Plant Extracts co-treated with Resveratrol] results in decreased expression of ESPN mRNA (PMID 23557933)
- [Plant Extracts co-treated with Resveratrol] results in decreased expression of ESPNL mRNA (PMID 23557933)
- [Plant Extracts co-treated with Resveratrol] results in decreased expression of ESPNP mRNA (PMID 23557933)
- 2-(2-amino-3-methoxyphenyl)-4H-1-benzopyran-4-one inhibits the reaction [Resveratrol results in increased phosphorylation of ESR1 protein] (PMID 15615701)
- AG 1879 inhibits the reaction [Resveratrol affects the localization of ESR1 protein] (PMID 17513867)
- AG 1879 inhibits the reaction [Resveratrol results in increased activity of ESR1 protein] (PMID 17513867)
- AG 1879 inhibits the reaction [Resveratrol results in increased phosphorylation of ESR1 protein] (PMID 15615701)
- benzyloxycarbonylleucyl-leucyl-leucine aldehyde inhibits the reaction [Resveratrol results in increased degradation of ESR1 protein] (PMID 14750165)
- ESR1 mutant form inhibits the reaction [Resveratrol inhibits the reaction [TNF protein results in increased expression of IL6 mRNA]] (PMID 24771768)
- ESR1 protein affects the reaction [Resveratrol results in increased expression of VDR mRNA] (PMID 15664452)
- ESR1 protein promotes the reaction [Resveratrol results in increased phosphorylation of and results in increased activity of NOS3 protein] (PMID 18296501)
- ESR1 protein promotes the reaction [Resveratrol results in increased phosphorylation of SRC protein] (PMID 18296501)
- ESR1 protein results in increased susceptibility to Resveratrol (PMID 14750165)
- FOXA1 protein promotes the reaction [Resveratrol results in increased activity of ESR1 protein] (PMID 17513867)
- Fulvestrant inhibits the reaction [ESR1 protein results in increased susceptibility to Resveratrol] (PMID 14750165)
- Fulvestrant inhibits the reaction [Resveratrol analog binds to and results in increased activity of ESR1 protein] (PMID 19496085)
- Fulvestrant inhibits the reaction [Resveratrol binds to and results in increased activity of ESR1 protein] (PMID 19496085)
- Resveratrol analog binds to and results in increased activity of ESR1 protein (PMID 19496085)
- Resveratrol binds to and results in decreased activity of ESR1 protein (PMID 15084758)
- Resveratrol binds to and results in increased activity of ESR1 protein (PMID 11014220, 12765243, 15120416)
- [Resveratrol co-treated with pterostilbene] results in increased expression of ESR1 mRNA (PMID 27159275)
- [Resveratrol co-treated with pterostilbene] results in increased expression of ESR1 protein (PMID 27159275)
- Resveratrol inhibits the reaction [bisphenol A results in increased expression of ESR1 mRNA] (PMID 23810794)
- Resveratrol inhibits the reaction [bisphenol A results in increased expression of ESR1 protein] (PMID 23810794)
- Resveratrol inhibits the reaction [Estradiol binds to and results in increased activity of ESR1 protein] (PMID 11014220)
- Resveratrol inhibits the reaction [Estradiol binds to ESR1 protein] (PMID 9391166)
- Resveratrol inhibits the reaction [Estradiol results in increased expression of ESR1 mRNA] (PMID 23810794)
- Resveratrol inhibits the reaction [Estradiol results in increased expression of ESR1 protein] (PMID 23810794)
- Resveratrol metabolite binds to and results in decreased activity of ESR1 protein (PMID 23465317)
- Resveratrol promotes the reaction [ESR1 protein binds to GREB1 enhancer] (PMID 20846786)
- Resveratrol promotes the reaction [Estradiol results in increased activity of ESR1 protein] (PMID 16118406, 17716812)
- Resveratrol promotes the reaction [NCOA2 protein binds to ESR1 protein] (PMID 15084758)
- Resveratrol results in increased expression of and results in increased localization of ESR1 protein (PMID 20846786)
- ESR2 protein promotes the reaction [Resveratrol analog results in decreased expression of MYC protein] (PMID 26970359)
- Fulvestrant inhibits the reaction [Resveratrol results in increased activity of ESR2 protein] (PMID 17935960)
- Resveratrol binds to and results in decreased activity of ESR2 protein (PMID 15084758)
- Resveratrol binds to and results in increased activity of ESR2 protein (PMID 12765243)
- Resveratrol inhibits the reaction [Estradiol binds to ESR2 protein] (PMID 11507064)
- Resveratrol promotes the reaction [Estradiol results in increased activity of ESR2 protein] (PMID 16118406)
- [Plant Extracts co-treated with Resveratrol] results in decreased expression of ESRP1 mRNA (PMID 23557933)
- [Plant Extracts co-treated with Resveratrol] results in increased expression of ETFA mRNA (PMID 23557933)
- [Plant Extracts co-treated with Resveratrol] results in increased expression of ETFDH mRNA (PMID 23557933)
- ETS1 protein promotes the reaction [Resveratrol inhibits the reaction [Hydrogen Peroxide results in decreased expression of MIR126 mRNA]] (PMID 24107596)
- Resveratrol inhibits the reaction [Hydrogen Peroxide results in decreased expression of ETS1 protein] (PMID 24107596)
- [Plant Extracts co-treated with Resveratrol] results in decreased expression of ETV2 mRNA (PMID 23557933)
- [Lipopolysaccharides co-treated with Resveratrol] results in decreased expression of ETV4 mRNA (PMID 26667767)
- [Plant Extracts co-treated with Resveratrol] results in decreased expression of EVPL mRNA (PMID 23557933)
- [Plant Extracts co-treated with Resveratrol] results in decreased expression of EVX1 mRNA (PMID 23557933)
- [Plant Extracts co-treated with Resveratrol] results in decreased expression of EWSAT1 mRNA (PMID 23557933)
- [Plant Extracts co-treated with Resveratrol] results in increased expression of EWSR1 mRNA (PMID 23557933)
- [Plant Extracts co-treated with Resveratrol] results in increased expression of EXD2 mRNA (PMID 23557933)
- [Coumestrol co-treated with Resveratrol] results in increased expression of EXO1 mRNA (PMID 19167446)
- [Plant Extracts co-treated with Resveratrol] results in increased expression of EXOC1 mRNA (PMID 23557933)
- [Plant Extracts co-treated with Resveratrol] results in decreased expression of EXOC3L mRNA (PMID 23557933)
- [Plant Extracts co-treated with Resveratrol] results in decreased expression of EXOC3L2 mRNA (PMID 23557933)
- [Plant Extracts co-treated with Resveratrol] results in increased expression of EXOC5 mRNA (PMID 23557933)
- [Plant Extracts co-treated with Resveratrol] results in increased expression of EXOC6 mRNA (PMID 23557933)
- [Plant Extracts co-treated with Resveratrol] results in increased expression of EXOG mRNA (PMID 23557933)
- [Plant Extracts co-treated with Resveratrol] results in increased expression of EXOSC1 mRNA (PMID 23557933)
- Resveratrol promotes the reaction [KHSRP protein binds to EXOSC10 protein] (PMID 25352548)
- [Coumestrol co-treated with Resveratrol] results in increased expression of EXOSC2 mRNA (PMID 19167446)
- [Plant Extracts co-treated with Resveratrol] results in decreased expression of EXOSC5 mRNA (PMID 23557933)
- [Plant Extracts co-treated with Resveratrol] results in increased expression of EXOSC5 mRNA (PMID 23557933)
- [Plant Extracts co-treated with Resveratrol] results in decreased expression of EYA1 mRNA (PMID 23557933)
- [Plant Extracts co-treated with Resveratrol] results in decreased expression of EYA2 mRNA (PMID 23557933)
- [Plant Extracts co-treated with Resveratrol] results in decreased expression of EYA4 mRNA (PMID 23557933)
- [Coumestrol co-treated with Resveratrol] results in increased expression of EZH2 mRNA (PMID 19167446)
- EZH2 mRNA promotes the reaction [Resveratrol results in decreased expression of ZEB1 mRNA] (PMID 26934322)
- EZH2 mRNA results in increased susceptibility to Resveratrol (PMID 26934322)
- Resveratrol inhibits the reaction [F2 protein results in increased abundance of Adenosine Diphosphate] (PMID 15342215)
- Resveratrol inhibits the reaction [F2 protein results in increased abundance of Adenosine Triphosphate] (PMID 15342215)
- Resveratrol inhibits the reaction [F2 protein results in increased abundance of phosphatidylinositol 3,4,5-triphosphate] (PMID 16051184)
- Resveratrol inhibits the reaction [F2 protein results in increased abundance of phosphatidylinositol 3,4-diphosphate] (PMID 16051184)
- Resveratrol inhibits the reaction [F2 protein results in increased abundance of Phosphatidylinositol 4,5-Diphosphate] (PMID 16051184)
- Resveratrol inhibits the reaction [F2 protein results in increased abundance of phosphatidylinositol 4-phosphate] (PMID 16051184)
- Resveratrol inhibits the reaction [F2 protein results in increased abundance of Phosphatidylinositols] (PMID 16051184)
- Resveratrol inhibits the reaction [F2 protein results in increased expression of SELP protein] (PMID 16051184)
- Resveratrol inhibits the reaction [F2 protein results in increased phosphorylation of PLEK protein] (PMID 16051184)
- [Plant Extracts co-treated with Resveratrol] results in increased expression of F2R mRNA (PMID 23557933)
- Resveratrol inhibits the reaction [Oxygen deficiency results in increased expression of F2R mRNA] (PMID 23452621)
- [Plant Extracts co-treated with Resveratrol] results in decreased expression of F2RL3 mRNA (PMID 23557933)
- Resveratrol inhibits the reaction [IL1B protein results in increased activity of and results in increased expression of F3 protein] (PMID 9974427)
- Resveratrol inhibits the reaction [IL1B protein results in increased activity of F3 protein] (PMID 12871381)
- Resveratrol inhibits the reaction [IL1B protein results in increased expression of F3 mRNA] (PMID 9974427)
- Resveratrol inhibits the reaction [lipopolysaccharide, Escherichia coli O111 B4 results in increased activity of F3 protein] (PMID 9974427)
- Resveratrol inhibits the reaction [lipopolysaccharide, Escherichia coli O111 B4 results in increased expression of F3 mRNA] (PMID 9974427)
- Resveratrol inhibits the reaction [Lipopolysaccharides results in increased activity of F3 protein] (PMID 12871381)
- Resveratrol inhibits the reaction [Lipopolysaccharides results in increased expression of F3] (PMID 11858183)
- Resveratrol inhibits the reaction [Tetradecanoylphorbol Acetate results in increased activity of and results in increased expression of F3 protein] (PMID 9974427)
- Resveratrol inhibits the reaction [Tetradecanoylphorbol Acetate results in increased expression of F3 mRNA] (PMID 9974427)
- Resveratrol inhibits the reaction [TNF protein results in increased activity of and results in increased expression of F3 protein] (PMID 9974427)
- Resveratrol inhibits the reaction [TNF protein results in increased activity of F3 protein] (PMID 12871381)
- Resveratrol inhibits the reaction [TNF protein results in increased expression of F3 mRNA] (PMID 9974427)
- [Resveratrol results in increased activity of SIRT1 protein] inhibits the reaction [TNF protein results in increased expression of F3 mRNA] (PMID 20978007)
- [Resveratrol results in increased activity of SIRT1 protein] inhibits the reaction [TNF protein results in increased expression of F3 protein] (PMID 20978007)
- [Plant Extracts co-treated with Resveratrol] results in decreased expression of FABP6 mRNA (PMID 23557933)
- [Plant Extracts co-treated with Resveratrol] results in decreased expression of FABP7 mRNA (PMID 23557933)
- FADD protein results in increased susceptibility to Resveratrol (PMID 19561642)
- Nystatin inhibits the reaction [Resveratrol affects the localization of FADD protein] (PMID 12902349)
- Resveratrol inhibits the reaction [Oxygen deficiency results in increased expression of FADD mRNA] (PMID 23452621)
- Resveratrol promotes the reaction [FAS protein binds to FADD protein] (PMID 12902349)
- [Coumestrol co-treated with Resveratrol] results in increased expression of FADS1 mRNA (PMID 19167446)
- [Plant Extracts co-treated with Resveratrol] results in increased expression of FADS1 mRNA (PMID 23557933)
- [Plant Extracts co-treated with Resveratrol] results in decreased expression of FAIM2 mRNA (PMID 23557933)
- [Coumestrol co-treated with Resveratrol] results in decreased expression of FAM107B mRNA (PMID 19167446)
- [Coumestrol co-treated with Resveratrol] results in decreased expression of FAM110B mRNA (PMID 19167446)
- [Coumestrol co-treated with Resveratrol] results in decreased expression of FAM110C mRNA (PMID 19167446)
- [Plant Extracts co-treated with Resveratrol] results in decreased expression of FAM110C mRNA (PMID 23557933)
- [Coumestrol co-treated with Resveratrol] results in increased expression of FAM111A mRNA (PMID 19167446)
- [Coumestrol co-treated with Resveratrol] results in increased expression of FAM111B mRNA (PMID 19167446)
- [Plant Extracts co-treated with Resveratrol] results in decreased expression of FAM117A mRNA (PMID 23557933)
- [Plant Extracts co-treated with Resveratrol] results in decreased expression of FAM131B mRNA (PMID 23557933)
- [Plant Extracts co-treated with Resveratrol] results in decreased expression of FAM131C mRNA (PMID 23557933)
- [Plant Extracts co-treated with Resveratrol] results in increased expression of FAM133B mRNA (PMID 23557933)
- [Lipopolysaccharides co-treated with Resveratrol] results in decreased expression of FAM135A mRNA (PMID 26667767)
- [Plant Extracts co-treated with Resveratrol] results in decreased expression of FAM138D mRNA (PMID 23557933)
- [Plant Extracts co-treated with Resveratrol] results in increased expression of FAM13B mRNA (PMID 23557933)
- [Coumestrol co-treated with Resveratrol] results in decreased expression of FAM149B1 mRNA (PMID 19167446)
- [Coumestrol co-treated with Resveratrol] results in decreased expression of FAM161B mRNA (PMID 19167446)
- [Plant Extracts co-treated with Resveratrol] results in increased expression of FAM162A mRNA (PMID 23557933)
- [Plant Extracts co-treated with Resveratrol] results in decreased expression of FAM163B mRNA (PMID 23557933)
- [Plant Extracts co-treated with Resveratrol] results in decreased expression of FAM167B mRNA (PMID 23557933)
- [Plant Extracts co-treated with Resveratrol] results in decreased expression of FAM168A mRNA (PMID 23557933)
- [Plant Extracts co-treated with Resveratrol] results in decreased expression of FAM170A mRNA (PMID 23557933)
